abscisic acid degradation to 7'-hydroxyabscisate

Organisms with evidence: Bromus inermis, Zea mays
Source: PlantCyc 17.0

Reactions in order:
1. 2-cis-abscisate + a reduced [NADPH-hemoprotein reductase] + dioxygen => 7'-hydroxyabscisate + an oxidized [NADPH-hemoprotein reductase] + H2O (EC 1.14.14; RXN-16465)
   enzyme: abscisic acid 7'-hydroxylase [Bromus inermis], gene not recorded. Note: The enzymatic activity to hydroxylate 2-cis-abscisate at the 7'-position has been shown in cell cultures of Bromus inermis. In dependence of the provided substrate, either the natural (+)- or synthetic (-)-enantiomer of abscisic acid (ABA), the resulting stereochemistry of the products remained unaltered, i.e. either the (+)- or (-) 7'-hydroxylated ABA derivative was generated. Utilizing racemized (+/-)-ABA resulted in the formation of both (+)- and (-)-7'-hydroxylated ABA in an ratio of 9:1, indicating the preferred metabolization of the natural (+)-enantiomer (2-cis-abscisate). The latter also disappeared fast after an elongated time of incubation whereas (-)-7'-hydroxyabscisic acid accumulated indicating the probably faster metabolization of the natural enantiomer in comparison to the synthesized (-)-enantiomer of ABA. However, the enzyme and coding gene still remains to be further characterized and identified, respectively.
   enzyme: abscisic acid 7'-hydroxylase [Zea mays], gene not recorded; evidence: PMID 12232311. Note: The enzymatic activity to hydroxylate 2-cis-abscisate (ABA) at the 7'-position has been shown in cell cultures of Zea mays. When providing the synthetic (-)-enantiomer of ABA the resulting stereochemistry of the products remained unaltered, i.e. the (-) 7'-hydroxylated ABA derivative was generated. The (-)-7'-hydroxylated ABA showed a small and negligible inhibition on the growth of the cell cultures of Zea mays but is far less active than both the natural (+)- and synthetic (-)-ABA enantiomers. However, the catalyzing enzyme remains to be further characterized.

Identifier: PWY-7642
Pathway class: Abscisic Acid Degradation
Linked pathways: 2-cis-abscisate -> abscisic acid biosynthesis
Expected taxonomic range: Viridiplantae
References: PMID 14671016, 24232333, 14503817, 21414645, 12232311

Summary:
The formation of 7'-hydroxyabscisate (this pathway) is one out of four degradation pathways of 2-cis-abscisate (ABA) known to be involved in the cellular homeostasis of this phytohormone which is mainly biosynthesized via the de novo pathway (see abscisic acid biosynthesis) in plants. Besides the 7'-hydroxyabscisate biosynthesis two other pathways remove 2-cis-abscisate irreversibly from the equilibrium in the cell, i.e. phaseic acid biosynthesis and neophaseic acid biosynthesis whereas the fourth, i.e. abscisic acid glucose ester metabolism produces β-D-glucopyranosyl abscisate which can, when required, be readily converted back to 2-cis-abscisate [PMID 14671016]. Abscisic acid is involved in the regulation of a wide scope of physiological activities in plants such as seed germination, embryo development, growth and responses to endogenous and environmental stimuli. 7'-hydroxyabscisate has been found in a variety of plant families across the Magnoliophyta as a metabolite of 2-cis-abscisate, for instance in Xanthium strumarium (Asteraceae), Solanum lycopersicum (Solanaceae) [PMID 24232333], Hordeum vulgare (Poaceae), Nigella damascena (Ranunculaceae), Chelidonium majus (Papaveraceae), Vicia faba (Fabaceae), and Brassica napus (Brassicaceae) [PMID 14503817]. In vitro biochemical assays and in vivo experiments have often been carried out with racemic mixtures of (+)-ABA, the natural occurring plant hormone, and (-)-ABA, the synthetic enantiomer. Both enantiomers were accepted by plants and showed physiological activity with the natural occurring (+)-ABA being more efficient than its (-)-enantiomer. In contrast, neither the (+)- nor the (-)-enantiomer of 7'-hydroxyabscisate exhibited appreciable bioactivities indicating that 7'-hydroxylation of 2-cis-abscisate rendered the plant hormone inactive (e.g. ). The activity of an abscisic acid 7'-hydroxylase has been observed in cell suspensions of Bromus inermis and Zea mays [PMID 12232311]. It could be demonstrated that the stereochemistry of the products, i.e. either (+)- or (-)-7'-hydroxyabscisate remained unchanged when fed with the respective (+)- and (-)-enantiomer of ABA. However, the catalyzing enzymes remain to be further characterized and no gene encoding the abscisic acid 7'-hydroxylase has been identified yet. It appears possible that the abscisic acid 7'-hydroxylase differs from the corresponding abscisic acid 8'(9')-hydroxylases which have been found to carry out both reactions in Arabidopsis thaliana (see phaseic acid biosynthesis and neophaseic acid biosynthesis) [PMID 21414645]. Experiments with double mutants deficient in 8'(9')-hydroxylase genes had demonstrated the disappearance of both phaseic acid and neophaseate whereas the presence of 7'-hydroxyabscisate remained unaffected [PMID 21414645].
